MNXR184726: gibberellin 2beta-dioxygenase

Reaction: a ganglioside GA1 (d18:1(4E)) + 2-oxoglutarate + O2 = Gibberellin A8 + CO2 + succinate
Not balanced or not checked.
Compounds:
- a ganglioside GA1 (d18:1(4E)) (MNXM1104127; chebi:27938), C45H79N2O23*, charge 0, SMILES [*]C(=O)N[C@@H](CO[C@@H]1O[C@H](CO)[C@@H](O[C@@H]2O[C@H](CO)[C@H](O[C@@H]3O[C@H](CO)[C@H](O)[C@H](O[C@@H]4O[C@H](CO)[C@H](O)[C@H](O)[C@H]4O)[C@H]3NC(C)=O)[C@H](O)[C@H]2O)[C@H](O)[C@H]1O)[C@H](O)/C=C/CCCCCCCCCCCCC
- 2-oxoglutarate (MNXM1368744; chebi:16810), C5H4O5, charge -2, SMILES O=C([O-])CCC(=O)C(=O)[O-]
- O2 (MNXM735438; chebi:15379), O2, charge 0, SMILES O=O
- Gibberellin A8 (MNXM1364211; keggC:C03579), C19H24O7, charge 0, SMILES C=C1C[C@]23C[C@@]1(O)CC[C@H]2[C@@]12C[C@H](O)[C@H](O)[C@](C)(C(=O)O1)[C@H]2[C@@H]3C(=O)O
- CO2 (MNXM13; chebi:16526), CO2, charge 0, SMILES O=C=O
- succinate (MNXM25; chebi:30031), C4H4O4, charge -2, SMILES O=C([O-])CCC(=O)[O-]
EC numbers: 1.14.11.13 (gibberellin 2beta-dioxygenase)

The same reaction in each source database:
- ModelSEED rxn42640: O2 + 2-Oxoglutarate + CPD-19631 = CO2 + Succinate + Gibberellin A8
